Curated chemical-gene interactions, Comparative Toxicogenomics Database
Organism: Homo sapiens

The compound binds to protein:
- TSPO (PMID 21790126)

Compound: N-benzyl-N-ethyl-2-(7,8-dihydro-7-methyl-8-oxo-2-phenyl-9H-purin-9-yl)acetamide (MeSH C502525)
